Cardiolipin Biosynthesis (SMP0020986, PW021861)

Organism: Homo sapiens
Category: Metabolite Pathway / Metabolic

Description:
Cardiolipin (CL) is an important component of the inner mitochondrial membrane where it constitutes about 20% of the total lipid composition. It is essential for the optimal function of numerous enzymes that are involved in mitochondrial energy metabolism . Cardiolipin biosynthesis occurs mainly in the mitochondria, but there also exists an alternative synthesis route for CDP-diacylglycerol that takes place in the endoplasmic reticulum. This second route may supplement this pathway. All membrane-localized enzymes are coloured dark green in the image. First, dihydroxyacetone phosphate (or glycerone phosphate) from glycolysis is used by the cytosolic enzyme glycerol-3-phosphate dehydrogenase [NAD(+)] to synthesize sn-glycerol 3-phosphate. Second, the mitochondrial outer membrane enzyme glycerol-3-phosphate acyltransferase esterifies an acyl-group to the sn-1 position of sn-glycerol 3-phosphate to form 1-acyl-sn-glycerol 3-phosphate (lysophosphatidic acid or LPA). Third, the enzyme 1-acyl-sn-glycerol-3-phosphate acyltransferase converts LPA into phosphatidic acid (PA or 1,2-diacyl-sn-glycerol 3-phosphate) by esterifying an acyl-group to the sn-2 position of the glycerol backbone. PA is then transferred to the inner mitochondrial membrane to continue cardiolipin synthesis. Fourth, magnesium-dependent phosphatidate cytidylyltransferase catalyzes the conversion of PA into CDP-diacylglycerol. Fifth, CDP-diacylglycerol--glycerol-3-phosphate 3-phosphatidyltransferase synthesizes phosphatidylglycerophosphate (PGP). Sixth, phosphatidylglycerophosphatase and protein-tyrosine phosphatase dephosphorylates PGP to form phosphatidylglycerol (PG). Last, cardiolipin synthase catalyzes the synthesis of cardiolipin by transferring a phosphatidyl group from a second CDP-diacylglycerol to PG.

Proteins:
Phosphatidate cytidylyltransferase 2 (CDS2, O95674); Cardiolipin synthase (CRLS1, Q9UJA2); CDP-diacylglycerol--glycerol-3-phosphate 3-phosphatidyltransferase, mitochondrial (PGS1, Q32NB8); Glycerol-3-phosphate acyltransferase 1, mitochondrial (GPAM, Q9HCL2); Glycerol-3-phosphate dehydrogenase [NAD(+)], cytoplasmic (GPD1, P21695); Phosphatidylglycerophosphatase and protein-tyrosine phosphatase 1 (PTPMT1, Q8WUK0); 1-acyl-sn-glycerol-3-phosphate acyltransferase epsilon (AGPAT5, Q9NUQ2)

Metabolites:
1,2-diacyl-sn-glycerol 3-phosphate; 1-acyl-sn-glycerol 3-phosphate; Coenzyme A; Cytidine monophosphate; Cytidine triphosphate; Dihydroxyacetone phosphate; Glycerol 3-phosphate; Hydrogen Ion; NAD; NADH; Phosphate; Pyrophosphate; Water; a CDP-diacylglycerol; a cardiolipin; an L-1-phosphatidyl-glycerol; an L-1-phosphatidylglycerol-phosphate; long-chain fatty acyl-CoA

Steps:
1. Dihydroxyacetone phosphate + Hydrogen Ion + NADH => NAD + Glycerol 3-phosphate; enzyme: Glycerol-3-phosphate dehydrogenase [NAD(+)], cytoplasmic (GPD1); in Cytosol
2. long-chain fatty acyl-CoA + Glycerol 3-phosphate => 1-acyl-sn-glycerol 3-phosphate + Coenzyme A; enzyme: Glycerol-3-phosphate acyltransferase 1, mitochondrial (GPAM); EC 2.3.1.15; in Mitochondrial Outer Membrane
3. long-chain fatty acyl-CoA + 1-acyl-sn-glycerol 3-phosphate => 1,2-diacyl-sn-glycerol 3-phosphate + Coenzyme A; enzyme: 1-acyl-sn-glycerol-3-phosphate acyltransferase epsilon (AGPAT5); in Mitochondrial Outer Membrane
4. Transport: 1,2-diacyl-sn-glycerol 3-phosphate [Mitochondrial Inner Membrane] <=> 1,2-diacyl-sn-glycerol 3-phosphate [Mitochondrial Outer Membrane]; spontaneous
5. Cytidine triphosphate + 1,2-diacyl-sn-glycerol 3-phosphate => Pyrophosphate + a CDP-diacylglycerol; enzyme: Phosphatidate cytidylyltransferase 2 (CDS2); EC 2.7.7.41; in Mitochondrial Inner Membrane
6. a CDP-diacylglycerol + Glycerol 3-phosphate => Cytidine monophosphate + an L-1-phosphatidylglycerol-phosphate; enzyme: CDP-diacylglycerol--glycerol-3-phosphate 3-phosphatidyltransferase, mitochondrial (PGS1); in Mitochondrial Inner Membrane
7. an L-1-phosphatidylglycerol-phosphate + Water => Phosphate + an L-1-phosphatidyl-glycerol; enzyme: Phosphatidylglycerophosphatase and protein-tyrosine phosphatase 1 (PTPMT1); in Mitochondrial Inner Membrane
8. a CDP-diacylglycerol + an L-1-phosphatidyl-glycerol => Cytidine monophosphate + a cardiolipin; enzyme: Cardiolipin synthase (CRLS1); in Mitochondrial Inner Membrane

Linked pathways:
Glycolysis via Dihydroxyacetone phosphate

References:
PMID 16678169, PMID 21173190, PMID 22409430, PMID 18238778, PMID 16460752, PMID 24549054, PMID 7772607, PMID 14702039, PMID 17974005